MNXR154520: reaction in the MetaNetX namespace

Reaction: Arabl D c + NAD(+) = NADH + D-xylulose
Not balanced or not checked.
Compounds:
- Arabl D c (MNXM1092579; biggM:arabl__D)
- NAD(+) (MNXM8; chebi:57540), C21H26N7O14P2, charge -1, SMILES NC(=O)C1=CC=C[N+]([C@@H]2O[C@H](COP(=O)([O-])OP(=O)([O-])OC[C@H]3O[C@@H](N4C=NC5=C4N=CN=C5N)[C@H](O)[C@@H]3O)[C@@H](O)[C@H]2O)=C1
- NADH (MNXM10; chebi:57945), C21H27N7O14P2, charge -2, SMILES NC(=O)C1=CN([C@@H]2O[C@H](COP(=O)([O-])OP(=O)([O-])OC[C@H]3O[C@@H](N4C=NC5=C4N=CN=C5N)[C@H](O)[C@@H]3O)[C@@H](O)[C@H]2O)C=CC1
- D-xylulose (MNXM1371292; chebi:17140), C5H10O5, charge 0, SMILES O=C(CO)[C@@H](O)[C@H](O)CO

The same reaction in each source database:
- BiGG AL4D: H+ + Nicotinamide adenine dinucleotide - reduced + D-Xylulose = Nicotinamide adenine dinucleotide + Arabl  D c
